OptFlux repository model iJK849: valine
Organism: an organism that the file does not name
5 reactions.

- glu + 3me2oxobut <-> val + oxoglut in the compartment p. VAL_P, no gene assigned.
- glu + 3met2oxp <-> ile + oxoglut in the compartment p. ILES_P, no gene assigned.
- glu + 3me2oxobut <-> val + oxoglut in the mitochondrion. VAL_M, no gene assigned.
- glu + 3met2oxp <-> ile + oxoglut in the mitochondrion. ILES_M, no gene assigned.
- glu + 3me2oxobut <-> val + oxoglut in the cytosol. transferase, no gene assigned.